# PLAT-PLG complex

Organism: Homo sapiens
Source: CORUM
Cell line: plasma from patients with CAD
Purification: anti bait coimmunoprecipitation
Reference: PMID 16706973

The tissue plasminogen activator (tPA, PLAT) binds to plasminogen (PLG) only poorly in the fluid phase. In the presence of the matrix protein fibrin PLG and tPA can bind fibrin to form a ternary complex that enhances the kinetics of PLG activation. (PMID:7199524)

Subunits (2):
- PLAT (plasminogen activator, tissue type): Tissue-type plasminogen activator
- PLG (plasminogen): Plasminogen

Synonyms: TPA-PLG complex; PLG-tPA complex
Functions: plasminogen activation; positive regulation of fibrinolysis
Drugs: Aminocaproic acid and tranexamic acid inhibit the binding of plasminogen to fibrin thus preventing the formation of the PLAT-PLG complex in the presence of fibrin (PMID: 8073394). Addition of aminocaproic acid (EACA) inhibited the binding of tPA (PLAT) to PLG in the fluid phase (PMID: 3160707). Reteplase, alteplase, and tenecteplase are recombinant forms of tPA which catalyze the conversion of the inactive proenzyme plasminogen into the active protease plasmin to degrade the fibrin matrix of the thrombus (PMID: 31016177, PMID: 25670034).
